ugpA, sn-glycerol-3-phosphate ABC transporter permease (Escherichia coli K-12)

Lipid-related gene in the LIPID MAPS Proteome Database (LMP007684). Gene ID 947957. UniProt P10905.

Synonyms: ECK3436; JW3417; psiB; psiC
Summary: Pho regulon. [More information is available at EcoGene: EG11046]. The UgpABCE glycerol-3-phosphate uptake system is a member of the ATP-Binding Cassette (ABC) Superfamily . [More information is available at EcoCyc: EG11046].
Function: Part of the binding-protein-dependent transport system for sn-glycerol-3-phosphate; probably responsible for the translocation of the substrate across the membrane.
Similarity: Belongs to the binding-protein-dependent transport system permease family. UgpAE subfamily. {ECO:0000305}.
Similarity: Contains 1 ABC transmembrane type-1 domain. {ECO:0000255 PROSITE-ProRule:PRU00441}.
Subcellular Location: Cell inner membrane; Multi-pass membrane protein.
Subunit: The complex is composed of two ATP-binding proteins (UgpC), two transmembrane proteins (UgpA and UgpE) and a solute- binding protein (UgpB). {ECO:0000305}.
KEGG pathways: ABC transporters; Putative sn-glycerol-phosphate transport system
GO function: glycerol-3-phosphate transmembrane transporter activity (IMP); glycerophosphodiester transmembrane transporter activity (IDA)
GO process: glycerol-3-phosphate transport (IMP); glycerophosphodiester transport (IDA)
GO component: ATP-binding cassette (ABC) transporter complex, substrate-binding subunit-containing (IDA)
Domains: MetI-like